MNXR163353: Methylsterol Monooxygenase

Reaction: 4,4-dimethyl-5alpha-cholesta-8,24-dien-3beta-ol (MNXM37116) + 2 O2 (MNXM735438) + NADPH (MNXM738702) = NADP(+) (MNXM5) + 4beta-methylzymosterol-4alpha-carboxylate (MNXM732410) + 2 H2O (WATER)
Mass and charge balanced.

The same reaction in each source database:
- BiGG r1134 (Methylsterol Monooxygenase): 2 H2O H2O + Nicotinamide adenine dinucleotide phosphate + 4 Methylzymosterol intermediate 1 C29H46O3 = H+ + Nicotinamide adenine dinucleotide phosphate - reduced + 2 O2 O2 + 4 4 dimethylzymosterol C29H48O
- VMH r1134: 2 O2 + h + Nicotinamide adenine dinucleotide phosphate - reduced + 14-demethyllanosterol => 2 Water + Nicotinamide adenine dinucleotide phosphate + 4-Methylzymosterol intermediate 1
